fulvic acid
Homo sapiens, Comparative Toxicogenomics Database, MeSH C005023

Fulvic acid affects the expression of mRNA:
- CXCL8 (PMID 24063298)

Interactions in context:
- fulvic acid inhibits the reaction [[Tetradecanoylphorbol Acetate co-treated with Calcimycin] results in increased expression of BMP2 mRNA] (PMID 21331654)
- fulvic acid inhibits the reaction [[Tetradecanoylphorbol Acetate co-treated with Calcimycin] results in increased expression of BMP6 mRNA] (PMID 21331654)
- fulvic acid inhibits the reaction [[Tetradecanoylphorbol Acetate co-treated with Calcimycin] results in increased expression of CCL11 mRNA] (PMID 21331654)
- fulvic acid inhibits the reaction [[Tetradecanoylphorbol Acetate co-treated with Calcimycin] results in increased expression of FAS mRNA] (PMID 21331654)
- fulvic acid inhibits the reaction [[Tetradecanoylphorbol Acetate co-treated with Calcimycin] results in increased expression of FLT3 mRNA] (PMID 21331654)
- fulvic acid inhibits the reaction [[Tetradecanoylphorbol Acetate co-treated with Calcimycin] results in increased expression of GBP3 mRNA] (PMID 21331654)
- fulvic acid inhibits the reaction [[Tetradecanoylphorbol Acetate co-treated with Calcimycin] results in increased expression of IL12RB1 mRNA] (PMID 21331654)
- fulvic acid inhibits the reaction [[Tetradecanoylphorbol Acetate co-treated with Calcimycin] results in increased expression of IL13 mRNA] (PMID 21331654)
- fulvic acid inhibits the reaction [[Tetradecanoylphorbol Acetate co-treated with Calcimycin] results in increased expression of IL13RA1 mRNA] (PMID 21331654)
- fulvic acid inhibits the reaction [[Tetradecanoylphorbol Acetate co-treated with Calcimycin] results in increased expression of INHBC mRNA] (PMID 21331654)
- fulvic acid inhibits the reaction [[Tetradecanoylphorbol Acetate co-treated with Calcimycin] results in increased expression of IRF8 mRNA] (PMID 21331654)
- fulvic acid inhibits the reaction [[Tetradecanoylphorbol Acetate co-treated with Calcimycin] results in increased expression of ITGA2 mRNA] (PMID 21331654)
- fulvic acid inhibits the reaction [[Tetradecanoylphorbol Acetate co-treated with Calcimycin] results in increased expression of ITGAM mRNA] (PMID 21331654)
- fulvic acid inhibits the reaction [Homocysteine results in increased phosphorylation of MAPK1 protein] (PMID 25888188)
- fulvic acid inhibits the reaction [Homocysteine results in increased phosphorylation of MAPK3 protein] (PMID 25888188)
- fulvic acid inhibits the reaction [Homocysteine results in increased phosphorylation of MAPK8 protein] (PMID 25888188)
- fulvic acid inhibits the reaction [[Tetradecanoylphorbol Acetate co-treated with Calcimycin] results in increased expression of MAPK8 mRNA] (PMID 21331654)
- fulvic acid inhibits the reaction [Homocysteine results in increased phosphorylation of MAPK9 protein] (PMID 25888188)
- fulvic acid inhibits the reaction [[Tetradecanoylphorbol Acetate co-treated with Calcimycin] results in increased expression of MS4A2 mRNA] (PMID 21331654)
- fulvic acid inhibits the reaction [Homocysteine promotes the reaction [RELA protein binds to PTGS2 promoter]] (PMID 25888188)
- fulvic acid inhibits the reaction [Homocysteine results in increased expression of PTGS2 mRNA] (PMID 25888188)
- fulvic acid inhibits the reaction [[Tetradecanoylphorbol Acetate co-treated with Calcimycin] results in increased expression of SELL mRNA] (PMID 21331654)

Effects on cell and tissue processes:
- fulvic acid inhibits the reaction [[Tetradecanoylphorbol Acetate co-treated with Calcimycin] results in increased histamine secretion by basophil], in Basophils, Cell Line, Tumor (PMID 21331654)
